EC 1.14.19.77: plasmanylethanolamine desaturase

Other names: 2-acyl-1-alkyl-sn-glycero-3-phosphoethanolamine desaturase; alkylacylglycerophosphoethanolamine desaturase
Class: Oxidoreductases (EC 1.-.-.-) > Acting on paired donors, with incorporation or reduction of molecular oxygen. The oxygen incorporated need not be derived from O2 (EC 1.14.-.-) > With oxidation of a pair of donors resulting in the reduction of molecular oxygen to two molecules of water (EC 1.14.19.-)
Reaction catalysed:
- a 1-(1,2-saturated alkyl)-2-acyl-sn-glycero-3-phosphoethanolamine + 2 Fe(II)-[cytochrome b5] + O2 + 2 H(+) = a 1-O-(1Z-alkenyl)-2-acyl-sn-glycero-3-phosphoethanolamine + 2 Fe(III)-[cytochrome b5] + 2 H2O
Rhea reactions: a 1-(1,2-saturated alkyl)-2-acyl-sn-glycero-3-phosphoethanolamine + 2 Fe(II)-[cytochrome b5] + O2 + 2 H(+) = a 1-O-(1Z-alkenyl)-2-acyl-sn-glycero-3-phosphoethanolamine + 2 Fe(III)-[cytochrome b5] + 2 H2O (RHEA:22956)
Comments:
- The enzyme catalyzes the introduction of a double bond at position 1 of the alkyl group attached by an ether bond at the sn-1 position of plasmanylethanolamine, generating a vinyl ether-containing plasmenylethanolamine.
- The enzyme is found in animals and some bacteria, but not in plants, fungi, or most aerobic bacteria.
- Formerly EC 1.14.99.19.
Pathways recorded on its proteins:
- Lipid metabolism; fatty acid metabolism (3)

Swiss-Prot proteins (4 in 4 organisms):
- Bos taurus (Bovine): PEDS1 (A6QLM0)
- Homo sapiens (Human): PEDS1 (A5PLL7)
- Mus musculus (Mouse): Peds1 (Q99LQ7)
- Myxococcus xanthus: carF (Q9AE87)
